Enzyme: 6-deoxy-5-ketofructose 1-phosphate synthase
EC 2.2.1.11
Class: Transferases > Transferring aldehyde or ketonic groups > Transketolases and transaldolases
Systematic name: 2-oxopropanal:D-fructose 1,6-bisphosphate glycerone-phosphotransferase
Also called: DKFP synthase

Reaction:
* (1) 2-oxopropanal + D-fructose 1,6-bisphosphate = D-glyceraldehyde 3-phosphate + 1-deoxy-D-threo-hexo-2,5-diulose 6-phosphate
* (2) 2-oxopropanal + D-fructose 1-phosphate = D-glyceraldehyde + 1-deoxy-D-threo-hexo-2,5-diulose 6-phosphate

Reactions in KEGG:
* Methylglyoxal + D-Fructose 1,6-bisphosphate <=> D-Glyceraldehyde 3-phosphate + 6-Deoxy-5-ketofructose 1-phosphate (R10049)
* Methylglyoxal + D-Fructose 1-phosphate <=> D-Glyceraldehyde + 6-Deoxy-5-ketofructose 1-phosphate (R10050)

Substrates:
* 2-oxopropanal; D-fructose 1,6-bisphosphate; D-fructose 1-phosphate

Products:
* D-glyceraldehyde 3-phosphate; 1-deoxy-D-threo-hexo-2,5-diulose 6-phosphate; D-glyceraldehyde

Pathways:
* Phenylalanine, tyrosine and tryptophan biosynthesis (map00400)
* Metabolic pathways (map01100)
* Biosynthesis of secondary metabolites (map01110)

Comment:
* The enzyme plays a key role in an alternative pathway of the biosynthesis of 3-dehydroquinate (DHQ), which is involved in the canonical pathway for the biosynthesis of aromatic amino acids. The enzyme can also catalyse the reaction of EC 4.1.2.13, fructose-bisphosphate aldolase.

Orthologs:
* fructose-bisphosphate aldolase / 6-deoxy-5-ketofructose 1-phosphate synthase (K16305)

History:
* EC 2.2.1.11 created 2012

References:
* White RH and Xu H. Methylglyoxal is an intermediate in the biosynthesis of 6-deoxy-5-ketofructose-1-phosphate: a precursor for aromatic amino acid biosynthesis in Methanocaldococcus jannaschii. Biochemistry 45:12366-79 (2006) PMID:17014089
* Samland AK et al. MJ0400 from Methanocaldococcus jannaschii exhibits fructose-1,6-bisphosphate aldolase activity. FEMS Microbiol Lett 281:36-41 (2008) PMID:18318840
